Type: protein
Organism: Homo sapiens

Curated causal relations that act on it:
1. IL15RA (Interleukin-15 receptor subunit alpha) up-regulates [this protein] by binding.
  Evidence (PMID 17709786; Homo sapiens, muscle, skeletal muscle): The il-15 receptor comprises a heterotrimeric complex consisting of the common ?cytokine Receptor (?c), the il-2 ? Receptor subunit (il-2r?), And an il-15-specific ? Receptor (il-15r?)
2. IL2 (Interleukin-2) up-regulates [this protein] by binding.
  Evidence (PMID 16477002; Homo sapiens): Il-2 is a cytokine that functions as a growth factor and central regulator in the immune system and mediates its effects through ligand-induced hetero-trimerization of the receptor subunits il-2r alpha, il-2r beta, and gamma(c).
3. 125-L-serine-2-133-interleukin 2 (human reduced) (small molecule) up-regulates the activity of [this protein] by chemical activation.
  Evidence (PMID 18031103; Homo sapiens): Aldesleukin (recombinant IL-2) has similar pharmacodynamic properties to endogenous IL-2 and, when administered to patients with cancer, stimulates the antitumour immune response.
4. denileukin diftitox (small molecule) up-regulates the activity of [this protein] by chemical activation.
  Evidence (PMID 15757436; Homo sapiens): Denileukin diftitox (DAB389IL-2; Ontak) is a novel recombinant fusion protein approved by the US Food and Drug Administration for the treatment of relapsed or refractory cutaneous T-cell lymphoma. It consists of fragments of diphtheria toxin linked to human interleukin-2 and works by targeting the high-affinity interleukin-2 receptor expressed on malignant cells.
5. JAK1 (Tyrosine-protein kinase JAK1) up-regulates the activity of [this protein] by phosphorylation at Tyr418 (LSGEDDAyCTFPSRD), Tyr536 (LPLNTDAyLSLQELQ), Tyr364 (SCFTNQGyFFFHLPD).
  Evidence (PMID 8700888; Chlorocebus aethiops, COS-7 cell): In COS-7 cells, overexpression of Jak1 augmented phosphorylation of Y338 as well as Y392 and Y510. Y392 and Y510 were critical for IL-2-induced activation of signal transducers and activators of transcription (STAT proteins), Y338 was required for Shc-IL-2Rbeta association and for IL-2-induced tyrosine phosphorylation of Shc.
6. PTPN6 (Tyrosine-protein phosphatase non-receptor type 6) down-regulates [this protein] by dephosphorylation.
  Evidence (PMID 9520455; Homo sapiens, T-lymphocyte): We have found that il-2 induces association of shp-1 with the il-2 receptor complex, and that once shp-1 is recruited to the activated receptor it is able to decrease tyrosine phosphorylation of il-2rbeta and the associated tyrosine kinases jak1 and jak3.
7. LCK (Tyrosine-protein kinase Lck) acts, with unknown effect, on [this protein] by phosphorylation at Tyr536 (LPLNTDAyLSLQELQ), Tyr387 (VYFTYDPySEEDPDE), Tyr381 (EIEACQVyFTYDPYS), Tyr418 (LSGEDDAyCTFPSRD), Tyr384 (ACQVYFTyDPYSEED).
  Evidence (PMID 10214954; in vitro): Recombinant p56(lck) phosphorylates in vitro tyrosine residues within the IL-2Rbeta chain. p56(lck) phosphorylates tyrosine residues 355, 358 and 361 but not 338 of the IL-2Rbeta chain acidic subdomain. p56(lck) also phosphorylates very efficiently the two tyrosines present in the IL-2Rbeta chain C-terminal region, Tyr-392 and Tyr-510.

Regulated entity: IL2RB
Identifier: P14784
Protein name: Interleukin-2 receptor subunit beta